# Pinocembrin <=> Pinostrobin
KEGG reaction R08029

## Equation
Pinocembrin <=> Pinostrobin

## Compounds
  Pinocembrin (C09827, C15H12O4)
  Pinostrobin (C16419, C16H14O4)

## Substrate-product pairs
  Pinocembrin / Pinostrobin (RC00392)

## Pathways
  Flavonoid biosynthesis (map00941)
